Irani2015 - Genome-scale metabolic model of P.pastoris N-glycosylation (BioModels BIOMD0000001096): Pantothenate and CoA biosynthesis
Organism: Komagataella pastoris
11 reactions and 10 genes.

1. 2,3-Dihydroxy-3-methylbutanoate:NADP+ oxidoreductase (isomerizing)
   H+_H + 2-Acetolactate_C5H8O4 + NADPH_C21H30N7O17P3 -> NADP+_C21H28N7O17P3 + 2,3-Dihydroxy-3-methylbutanoate_C5H10O4  (mitochondrion)
   Genes: PAS_chr1-1_0432

2. 2,3-Dihydroxy-3-methylbutanoate hydro-lyase
   2,3-Dihydroxy-3-methylbutanoate_C5H10O4 -> H2O_H2O + 3-Methyl-2-oxobutanoic acid_C5H8O3  (mitochondrion)
   Genes: PAS_chr1-4_0458

3. 5,10-Methylenetetrahydrofolate:3-methyl-2-oxobutanoate
   H2O_H2O + 3-Methyl-2-oxobutanoic acid_C5H8O3 + 5,10-Methylenetetrahydrofolate_C20H23N7O6 -> Tetrahydrofolate_C19H23N7O6 + 2-Dehydropantoate_C6H10O4  (cytosol)
   Genes: PAS_chr3_1012

4. (R)-Pantoate:NADP+ 2-oxidoreductase
   H+_H + NADPH_C21H30N7O17P3 + 2-Dehydropantoate_C6H10O4 -> NADP+_C21H28N7O17P3 + (R)-Pantoate_C6H12O4  (cytosol)
   Genes: PAS_chr4_0968

5. ATP:pantothenate 4'-phosphotransferase
   ATP_C10H16N5O13P3 + Pantothenate_C9H17NO5 -> ADP_C10H15N5O10P2 + D-4'-Phosphopantothenate_C9H18NO8P  (cytosol)
   Genes: PAS_chr1-1_0324

6. (R)-4'-Phosphopantothenate:L-cysteine ligase
   ATP_C10H16N5O13P3 + L-Cysteine_C3H7NO2S + D-4'-Phosphopantothenate_C9H18NO8P -> Diphosphate_H4O7P2 + AMP_C10H14N5O7P + (R)-4'-Phosphopantothenoyl-L-cysteine_C12H23N2O9PS  (cytosol)
   Genes: PAS_chr2-2_0204

7. N-[(R)-4'-Phosphopantothenoyl]-L-cysteine carboxy-lyase
   (R)-4'-Phosphopantothenoyl-L-cysteine_C12H23N2O9PS -> CO2_CO2 + Pantetheine 4'-phosphate_C11H23N2O7PS  (cytosol)
   Genes: (PAS_chr2-1_0871) or (PAS_chr3_1031)

8. Dephospho-CoA nucleotidohydrolase
   ATP_C10H16N5O13P3 + Pantetheine 4'-phosphate_C11H23N2O7PS -> Diphosphate_H4O7P2 + Dephospho-CoA_C21H35N7O13P2S  (cytosol)

9. ATP:dephospho-CoA 3'-phosphotransferase
   ATP_C10H16N5O13P3 + Dephospho-CoA_C21H35N7O13P2S -> ADP_C10H15N5O10P2 + CoA_C21H36N7O16P3S  (cytosol)
   Genes: PAS_chr4_0477

10. CoA:apo-[acyl-carrier-protein] pantetheinephosphotransferase
   CoA_C21H36N7O16P3S + Apo-[acyl-carrier-protein] -> Adenosine 3',5'-bisphosphate_C10H15N5O10P2 + Acyl-carrier protein_HSR  (cytosol)
   Genes: PAS_chr1-3_0190

11. [Acyl-carrier-protein] 4'-pantetheine-phosphohydrolase
   H2O_H2O + Acyl-carrier protein_HSR -> Pantetheine 4'-phosphate_C11H23N2O7PS + Apo-[acyl-carrier-protein]  (cytosol)